TOE1
Organism: Homo sapiens
Identifier: Q96GM8
Protein name: Target of EGR1 protein 1

Regulation collected from pathway and interaction resources:
1. EGR1 (Early growth response protein 1) induces transcription of TOE1 [PAZAR, TRRUST, DoRothEA confidence A; PMID 19508870]
2. Binding partners, no direction known: ABCF3 [HPRD, SPIKE; PMID 16169070]; AP2A1 [HPRD, SPIKE; PMID 16169070]; APLP1 [HPRD, SPIKE; PMID 16169070]; CA12 [HPRD, SPIKE; PMID 16169070]; RAB40C [HPRD, SPIKE; PMID 16169070]; RPS3A [HPRD, SPIKE; PMID 16169070]; SH3GL3 [HPRD, SPIKE; PMID 16169070, 16713569]; SQSTM1 [HPRD, SPIKE; PMID 16169070]; SUMO1 [HPRD, SPIKE; PMID 16169070]; UNC13B [HPRD, SPIKE; PMID 16169070]

Intercellular roles and location: intracellular